Reaction: H2O + L-Aspartate + NADP+ <-> H+ + NADPH + NH3 + Oxaloacetate (SABIO-RK)
KEGG Reaction: R07165
MetaNetX Reaction: MNXR110864
Rhea Reaction: 11785 11786 11787 11784

Archaeoglobus fulgidus: aspartate dehydrogenase (EC 1.4.1.21), nadX (O28440). Source: The first archaeal l-aspartate dehydrogenase from the hyperthermophile Archaeoglobus fulgidus: Gene cloning and enzymological characterization (PMID 16731057).
  - NADP+ + H2O + L-Aspartate => NADPH + NH3 + Oxaloacetate + H+; recombinant; pH 11.3; concentration(NADP+) 0.00125 M, Km(L-Aspartate) 0.0043 M
  - NADP+ + H2O + L-Aspartate => NH3 + NADPH + H+ + Oxaloacetate; recombinant; pH 11.3; Km(NADP+) 0.00032 M, concentration(L-Aspartate) 0.01 M
Thermotoga maritima: aspartate dehydrogenase (EC 1.4.1.21), nadX (Q9X1X6). Source: Aspartate dehydrogenase, a novel enzyme identified from structural and functional studies of TM1643 (PMID 12496312).
  - L-Aspartate + H2O + NADP+ => NADPH + NH3 + Oxaloacetate + H+; rate law Michaelis-Menten; recombinant; pH 8.5, 70 °C; kcat/Km(L-Aspartate) 4100 M^-1 s^-1, Km(L-Aspartate) 0.0012 ± 5e-05 M, concentration(L-Aspartate) 0 to 0.01 M, kcat 4.9 ± 0.09 s^-1, concentration(NADP+) 0.005 M
  - H2O + NADP+ + L-Aspartate => H+ + NADPH + Oxaloacetate + NH3; rate law Michaelis-Menten; recombinant; pH 8.5, 70 °C; concentration(L-Aspartate) 0.005 M, kcat 7.2 ± 0.02 s^-1, kcat/Km(NADP+) 1e+04 M^-1 s^-1, Km(NADP+) 0.00072 ± 4e-05 M
  - L-Aspartate + H2O + NADP+ => H+ + NH3 + Oxaloacetate + NADPH; inhibited by NH4+; rate law Competitive inhibition; recombinant; pH 8.5, 70 °C; Ki(NH3) 0.0325 ± 0.0049 M, concentration(NADPH) 0.00015 M, concentration(L-Aspartate) 0.005 M
  - H2O + NADP+ + L-Aspartate => H+ + NADPH + Oxaloacetate + NH3; inhibited by L-Malate; rate law Competitive inhibition; recombinant; pH 8.5, 70 °C; Ki(L-Malate) 0.00402 ± 0.00048 M, concentration(L-Aspartate) 0.005 M, concentration(NADP+) 0.0005 M